EC 3.2.1.186: protodioscin 26-O-beta-D-glucosidase

Other names: furostanol 26-O-beta-D-glucoside glucohydrolase; furostanol glycoside 26-O-beta-D-glucosidase; torvosidase
Class: Hydrolases (EC 3.-.-.-) > Glycosylases (EC 3.2.-.-) > Glycosidases, i.e. enzymes hydrolyzing O- and S-glycosyl compounds (EC 3.2.1.-)
Reaction catalysed:
- protodioscin + H2O = 26-deglucoprotodioscin + D-glucose
Rhea reactions: protodioscin + H2O = 26-deglucoprotodioscin + D-glucose (RHEA:37895)
Comments:
- The enzyme has been characterized from the plants Cheilocostus speciosus and Solanum torvum.
- It also hydrolyzes the 26-beta-D-glucose group from related steroid glucosides such as protogracillin, torvoside A and torvoside H.

Swiss-Prot proteins (2 in 2 organisms):
- Hellenia speciosa (Crepe ginger) (Cheilocostus speciosus): F26G (Q42707)
- Solanum torvum (Turkey berry) (Solanum ficifolium): P0DKH4
